ANAPC15 (Homo sapiens): relations recorded in Comparative Toxicogenomics Database

ANAPC15 is affected by Selenium [PMID 19244175]; Vitamin E [PMID 19244175]; aflatoxin B1 [PMID 27153756]; benzo[a]pyrene [PMID 27901495]; bisphenol A [PMID 25181051, 30903817]; cobalt dichloride [PMID 19320972, 19376846]; cyclosporin A [PMID 20106945, 25562108]; diuron [PMID 35967413]; doxorubicin [PMID 29803840]; ivermectin [PMID 32959892]; leflunomide [PMID 28988120]; methyl methanesulfonate [PMID 23649840]; phenethyl isothiocyanate [PMID 26678675]; quercitrin [PMID 25193878]; sodium arsenite [PMID 34032870]; tunicamycin [PMID 22378314]; valproic acid [PMID 25979313, 29154799].